cullin 2
KEGG ortholog K03870
Symbol: CUL2

Pathways:
- HIF-1 signaling pathway (map04066)
- Ubiquitin mediated proteolysis (map04120)
- Pathways in cancer (map05200)
- Renal cell carcinoma (map05211)

Functional classification:
- KEGG Orthology (KO) > Brite Hierarchies > Protein families: genetic information processing > Ubiquitin system
- Ubiquitin system > Ubiquitin ligases (E3) > Multi subunit type E3 > Cul2 complex > Cullin

Genes in model organisms:
- Homo sapiens (human): CUL2
- Mus musculus (house mouse): Cul2
- Drosophila melanogaster (fruit fly): Cul2
- Caenorhabditis elegans (nematode): cul-2
- Rattus norvegicus (rat): Cul2
- Danio rerio (zebrafish): cul2

References:
- Mahrour N et al. Characterization of Cullin-box sequences that direct recruitment of Cul2-Rbx1 and Cul5-Rbx2 modules to Elongin BC-based ubiquitin ligases. J Biol Chem 283:8005-13 (2008) doi:10.1074/jbc.M706987200
- Kamura T et al. VHL-box and SOCS-box domains determine binding specificity for Cul2-Rbx1 and Cul5-Rbx2 modules of ubiquitin ligases. Genes Dev 18:3055-65 (2004) doi:10.1101/gad.1252404
- Feng H et al. CUL-2 is required for the G1-to-S-phase transition and mitotic chromosome condensation in Caenorhabditis elegans. Nat Cell Biol 1:486-92 (1999) doi:10.1038/70272
